Organism: Drosophila simulans (Fruit fly)

Member: Elongation factor G, mitochondrial, gene mEFG1, UniProt B4Q5D5
  Location: Mitochondrion
  Function: Mitochondrial GTPase that catalyzes the GTP-dependent ribosomal translocation step during translation elongation. During this step, the ribosome changes from the pre-translocational (PRE) to the post-translocational (POST) state as the newly formed A-site-bound peptidyl-tRNA and P-site-bound deacylated tRNA move to the P and E sites, respectively. Catalyzes the coordinated movement of the two tRNA molecules, the mRNA and conformational changes in the ribosome. Essential during development as it acts as a retrograde signal from mitochondria to the nucleus to slow down cell proliferation if mitochondrial energy output is low (By similarity).
  Evidence for the pathway: by sequence model

Pathway: polypeptide chain elongation (protein biosynthesis) in Drosophila simulans (Fruit fly).
